Propiomazine maleate
KEGG drug D08439
Also called: Propavan (TN)

Properties:
- Formula: C20H24N2OS. C4H4O4
- Exact mass: 456.1719
- Mol weight: 456.56

Efficacy:
- Sedative-hypnotic

Interactions:
- DDI search

Classification:
- Anatomical Therapeutic Chemical (ATC) classification > N NERVOUS SYSTEM > N05 PSYCHOLEPTICS > N05C HYPNOTICS AND SEDATIVES > N05CM Other hypnotics and sedatives > N05CM06 Propiomazine

Comment:
- ATC code: N05CM06
- Chemical structure group: DG00924

Cross-references:
- CAS: 3568-23-8
- PubChem: 96025125
- LigandBox: D08439
- J-GLOBAL: J383.166C
